Organism: Chlamydia felis (strain Fe/C-56) (Chlamydophila felis)

Sub-pathway: chorismate from D-erythrose 4-phosphate and phosphoenolpyruvate
Step 2 of 7: 3-dehydroquinate synthase, gene aroB (CF0290), UniProt Q255H6, EC 4.2.3.4
  7-phospho-2-dehydro-3-deoxy-D-arabino-heptonate = 3-dehydroquinate + phosphate [RHEA:21968]
  Cofactors: NAD(+), Co(2+), Zn(2+)
  Location: Cytoplasm
  Function: Catalyzes the conversion of 3-deoxy-D-arabino-heptulosonate 7-phosphate (DAHP) to dehydroquinate (DHQ).
  Evidence for the pathway: by similarity
Step 6 of 7: 3-phosphoshikimate 1-carboxyvinyltransferase, gene aroA (CF0293), UniProt Q255H3, EC 2.5.1.19
  3-phosphoshikimate + phosphoenolpyruvate => 5-O-(1-carboxyvinyl)-3-phosphoshikimate + phosphate [RHEA:21256]
  Location: Cytoplasm
  Function: Catalyzes the transfer of the enolpyruvyl moiety of phosphoenolpyruvate (PEP) to the 5-hydroxyl of shikimate-3-phosphate (S3P) to produce enolpyruvyl shikimate-3-phosphate and inorganic phosphate.
  Evidence for the pathway: by sequence model
Step 7 of 7: Chorismate synthase, gene aroC (CF0291), UniProt Q255H5, EC 4.2.3.5
  5-O-(1-carboxyvinyl)-3-phosphoshikimate = chorismate + phosphate [RHEA:21020]
  Cofactors: FMNH2
  Function: Catalyzes the anti-1,4-elimination of the C-3 phosphate and the C-6 proR hydrogen from 5-enolpyruvylshikimate-3-phosphate (EPSP) to yield chorismate, which is the branch point compound that serves as the starting substrate for the three terminal pathways of aromatic amino acid biosynthesis. This reaction introduces a second double bond into the aromatic ring system.
  Evidence for the pathway: by sequence model

Pathway: chorismate biosynthesis (metabolic intermediate biosynthesis) in Chlamydia felis (strain Fe/C-56) (Chlamydophila felis).
